SynGO synapse annotation of Rpl11
GO-CAM causal activity model. Organism: Rattus norvegicus.
Rationale: 18/5/2018 Pim rule: NAS_CPLX_1 rationale: Ribosomes are present in the axonal compartment (Fig.1, RL22 used as marker protein using the RiboTag mouse line; electron and fluorescence microscopy) and protein translation is shown to occur in this compartment (PMID:27321671). RL11 is a generally accepted constituent of the ribosome. No functions of RL11 are known independent from the ribosomal complex. Inference to term "translation (GO:0006412)" occurs_in "presynapse (GO:0098793)" is trivial. C_ref CC: SynGO ID #1681 ("presynaptic ribosome") P_inf CC: SynGO ID #620 P_inf CC additional: - Bayes et al.(2012), PMID:23071613, TableS1, prep:psd - Collins et al.(2006), PMID:16635246, consensus, prep:psd - Distler et al.(2014), PMID:25211037, Table S1, prep:synapse Complex membership: RL10 protein is a fixed member of the 60S ribosomal subunit complex. - Shown in crystal structure (PMID:28138070, see Fig.1, name: ul5) - GO annotations to "structural constituent of ribosome (GO:0003735)" (ISO and IEA). Experimental description: "PSD fractions were prepared from rat forebrains largely as previously described (4, 9)." p. 21004 8/8/2017 Pim - Proteomics database search returned human RL11 protein, but this is a problem with the data base search configuration.

Annotated activities:
1. activity of Rpl11 [PMID 15020595]
   part of: translation at presynapse [PMID 15020595]

Gene products: Rpl11